Pathway map related to cisplatin-induced hepatotoxicity based on proteomic and genomic analysis
In-depth Identification of Pathways Related to Cisplatin-induced Hepatotoxicity through an Integrative Method Based on an Informatics-assisted Label-free Protein Quantitation and Microarray Gene Expression Approach. Young-Eun Cho, et al. Mol Cell Proteomics. 2012 Jan;11(1):M111.010884. PMC3270101, F6

Pathway map related to cisplatin-induced hepatotoxicity based on proteomic and genomic analysis. Mapping of ratios of proteins and genes on the drug metabolism, oxidative stress, fatty acid metabolism, glycolysis and TCA cycle, and urea cycle and inflammation metabolism. Networks of inter-relationships of these genes and proteins were constructed using the KEGG pathway program. The rectangles represent proteins obtained from the MS data. The ovals represent genes obtained from the microarray data.

Automatic matches of the figure's words to Homo sapiens gene names (unchecked): MTTP, FASN, FBP1, MDH2, ASB1, CAT, SOD2, APOB, ARG1, ARG2, GSTT2, GSTA2, ACAA2
